Curated chemical-gene interactions, Comparative Toxicogenomics Database
Organism: Mus musculus

Interactions in context:
- AKR1C19 protein results in increased oxidation of the compound (PMID 15930748)

Compound: Benzene Derivatives (MeSH D001555)
